MNXR158321: HMR 0347

Reaction: H(+) [side 1] + ADP [side 1] + (17Z)-hexacosenoate [side 2] + phosphate [side 1] = ATP [side 1] + (17Z)-hexacosenoate [side 1] + H2O [side 1]
Mass and charge balanced. Transport between compartments.
Compounds:
- H(+) (MNXM1; mnx:PROTON), H, charge 1, SMILES [H+]
- ADP (MNXM40333; chebi:456216), C10H12N5O10P2, charge -3, SMILES NC1=NC=NC2=C1N=CN2[C@@H]1O[C@H](COP(=O)([O-])OP(=O)([O-])[O-])[C@@H](O)[C@H]1O
- (17Z)-hexacosenoate (MNXM741114; chebi:77221), C26H49O2, charge -1, SMILES CCCCCCCC/C=C\CCCCCCCCCCCCCCCC(=O)[O-]
- phosphate (MNXM9; chebi:43474), HO4P, charge -2, SMILES [H]OP(=O)([O-])[O-]
- ATP (MNXM3; chebi:30616), C10H12N5O13P3, charge -4, SMILES NC1=NC=NC2=C1N=CN2[C@@H]1O[C@H](COP(=O)([O-])OP(=O)([O-])OP(=O)([O-])[O-])[C@@H](O)[C@H]1O
- H2O (WATER; mnx:WATER), H2O, charge 0, SMILES [H]O[H]

The same reaction in each source database:
- BiGG HMR_0347 (HMR 0347): ADP C10H12N5O10P2 [cytosol] + H+ [cytosol] + Phosphate [cytosol] + 17Z-Hexacosenoic Acid [extracellular] = ATP C10H12N5O13P3 [cytosol] + H2O H2O [cytosol] + 17Z-Hexacosenoic Acid [cytosol]
- VMH HMR_0347: Water [cytosol] + ATP [cytosol] + 17Z-hexacosenoic acid [cytosol] => h [cytosol] + ADP [cytosol] + hydrogenphosphate [cytosol] + 17Z-hexacosenoic acid [extracellular]
